Compound: 1-Phenylazo-2,6-dihydroxynaphthalene
KEGG compound C20280
Also called: 6-OH-Sudan I

## Pathways
* Chemical carcinogenesis - DNA adducts (map05204)
